Adenosine Triphosphate
organism not stated, Comparative Toxicogenomics Database, MeSH D000255

Adenosine Triphosphate results in increased activity of protein:
- CASP1 (PMID 17404311)
- NPR1 (PMID 19393286)
- P2RX7 (PMID 21320518)

Adenosine Triphosphate affects the folding of protein:
- APP (PMID 10400240)

Adenosine Triphosphate results in increased sumoylation of protein:
- GATA2 (PMID 28569748)

Adenosine Triphosphate binds to protein:
- KDR (PMID 23062100)

Adenosine Triphosphate results in decreased activity of protein mutant form:
- NPR1 (PMID 19393286)

Adenosine Triphosphate results in increased activity of:
- P2RX1 (PMID 11930156)

Adenosine Triphosphate results in decreased activity of protein:
- PARP1 (PMID 16012769)

Interactions in context:
- ABCB1 protein results in increased hydrolysis of Adenosine Triphosphate (PMID 32212926)
- Paclitaxel promotes the reaction [ABCB1 protein results in increased hydrolysis of Adenosine Triphosphate] (PMID 32212926)
- Vanadates inhibits the reaction [Paclitaxel promotes the reaction [ABCB1 protein results in increased hydrolysis of Adenosine Triphosphate]] (PMID 32212926)
- [Adenosine Triphosphate binds to ABCC1 protein] inhibits the reaction [Leukotriene C4 binds to ABCC1 protein] (PMID 15755910)
- ABCG2 protein results in increased hydrolysis of Adenosine Triphosphate (PMID 32212926)
- Sulfasalazine promotes the reaction [ABCG2 protein results in increased hydrolysis of Adenosine Triphosphate] (PMID 32212926)
- Vanadates inhibits the reaction [Sulfasalazine promotes the reaction [ABCG2 protein results in increased hydrolysis of Adenosine Triphosphate]] (PMID 32212926)
- [Manganese co-treated with [Adenosine Triphosphate co-treated with Magnesium]] promotes the reaction [EGF protein results in increased phosphorylation of AGT protein modified form] (PMID 3527812)
- [Manganese co-treated with [Adenosine Triphosphate co-treated with Magnesium]] promotes the reaction [INS protein results in increased phosphorylation of AGT protein modified form] (PMID 3527812)
- Adenosine Triphosphate promotes the reaction [APP protein binds to APP protein] (PMID 10400240)
- Adenosine Triphosphate promotes the reaction [ATP7B protein results in increased transport of Cisplatin] (PMID 17978167)
- Adenosine Triphosphate promotes the reaction [ATP7B protein results in increased transport of Copper] (PMID 17978167)
- ATP7B protein binds to Adenosine Triphosphate (PMID 15147237)
- ATP7B protein results in increased hydrolysis of Adenosine Triphosphate (PMID 17978167)
- Cisplatin inhibits the reaction [Adenosine Triphosphate promotes the reaction [ATP7B protein results in increased transport of Copper]] (PMID 17978167)
- Copper inhibits the reaction [Adenosine Triphosphate promotes the reaction [ATP7B protein results in increased transport of Cisplatin]] (PMID 17978167)
- Copper promotes the reaction [ATP7B protein results in increased hydrolysis of Adenosine Triphosphate] (PMID 17978167)
- Adenosine Triphosphate affects the reaction [H3B-120 results in decreased activity of CPS1 protein] (PMID 32017919)
- Aspirin inhibits the reaction [Adenosine Triphosphate binds to IKBKB protein] (PMID 15861417)
- Adenosine Triphosphate affects the reaction [Glucose results in increased secretion of INS protein] (PMID 18273840)
- 3-(4-dimethylaminobenzylidene)-1,3-dihydroindol-2-one inhibits the reaction [Adenosine Triphosphate binds to KDR protein] (PMID 23062100)
- [3-(4-dimethylaminobenzylidene)-1,3-dihydroindol-2-one inhibits the reaction [Adenosine Triphosphate binds to KDR protein]] promotes the reaction [3-(4-dimethylaminobenzylidene)-1,3-dihydroindol-2-one binds to KDR protein] (PMID 23062100)
- Adenosine Triphosphate affects the reaction [Magnesium results in increased activity of LRRK2 protein mutant form] (PMID 20205471)
- Adenosine Triphosphate affects the reaction [Manganese results in increased activity of LRRK2 protein mutant form] (PMID 20205471)
- LRRK2 protein mutant form results in increased metabolism of Adenosine Triphosphate (PMID 20205471)
- Manganese inhibits the reaction [LRRK2 protein results in increased metabolism of Adenosine Triphosphate] (PMID 20205471)
- Manganese promotes the reaction [LRRK2 protein binds to Adenosine Triphosphate] (PMID 20205471)
- bosutinib inhibits the reaction [MAP3K2 protein results in increased hydrolysis of Adenosine Triphosphate] (PMID 23134735)
- Crizotinib inhibits the reaction [MAP3K2 protein results in increased hydrolysis of Adenosine Triphosphate] (PMID 23134735)
- MAP3K2 protein results in increased hydrolysis of Adenosine Triphosphate (PMID 23134735)
- [Adenosine Triphosphate results in increased activity of P2RX7 protein] which results in increased phosphorylation of MAPK1 protein (PMID 21320518)
- [Lipopolysaccharides co-treated with Adenosine Triphosphate] results in increased phosphorylation of MAPK1 protein (PMID 26431797)
- [Adenosine Triphosphate results in increased activity of P2RX7 protein] which results in increased phosphorylation of MAPK3 protein (PMID 21320518)
- [Lipopolysaccharides co-treated with Adenosine Triphosphate] results in increased phosphorylation of MAPK3 protein (PMID 26431797)
- PINK1 protein results in increased chemical synthesis of Adenosine Triphosphate (PMID 27003823)
- [Lipopolysaccharides co-treated with Adenosine Triphosphate] results in increased phosphorylation of RELA protein (PMID 26431797)
- Adenosine Monophosphate inhibits the reaction [Adenosine Triphosphate promotes the reaction [SLN protein affects the transport of Phosphates]] (PMID 19917222)
- Adenosine Triphosphate promotes the reaction [SLN protein affects the transport of Phosphates] (PMID 19917222)
- phenylphosphonic acid inhibits the reaction [Adenosine Triphosphate promotes the reaction [SLN protein affects the transport of Phosphates]] (PMID 19917222)
- [Lipopolysaccharides co-treated with Adenosine Triphosphate] results in increased phosphorylation of STAT1 protein (PMID 26431797)
- [Pyrazoles results in decreased activity of TRPC3 protein] inhibits the reaction [Adenosine Triphosphate results in increased transport of Manganese] (PMID 23131343)
- TRPC3 protein affects the reaction [Manganese inhibits the reaction [Adenosine Triphosphate results in increased uptake of Calcium]] (PMID 23131343)
- Adenosine Triphosphate promotes the reaction [Capsaicin results in increased activity of TRPV1] (PMID 15469041)
- sodium arsenate promotes the reaction [VCP protein results in increased hydrolysis of Adenosine Triphosphate] (PMID 28636814)
- VCP protein results in increased hydrolysis of Adenosine Triphosphate (PMID 28636814)

Effects on cell and tissue processes:
- Adenosine Triphosphate results in increased Mo-molybdopterin cofactor biosynthetic process (PMID 23595682)
- Creatine metabolite inhibits the reaction [Adenosine Monophosphate inhibits the reaction [Adenosine Triphosphate results in increased negative regulation of inward rectifier potassium channel activity]], in Heart (PMID 11390963)
- [Lipopolysaccharides co-treated with Adenosine Triphosphate] results in increased positive regulation of JNK cascade, in Macrophages (PMID 26431797)
- [Lipopolysaccharides co-treated with Adenosine Triphosphate] results in increased positive regulation of p38MAPK cascade, in Macrophages (PMID 26431797)
- Adenosine Triphosphate affects regulation of mitochondrial membrane potential, in Neurons (PMID 15823815)
